Relations of Homo sapiens CCL17 in Comparative Toxicogenomics Database, through Pathway Commons
This database curates links between chemicals and genes. Its gene-to-gene pairs are inferred by rule, often only because both genes are linked to the same chemical, so the cited papers may not show a direct effect.

CCL17 has its expression controlled by ADGRG1 [PMID 30597193]; IFNG; IL4; ORMDL3 [PMID 27784618]; TNF.
CCL17 has its state changed by GCLC [PMID 18556457, 26138014]; IFNG; IL4; SLC39A8 [PMID 18556457, 26138014]; SP1 [PMID 18556457, 26138014]; TNF.
CCL17 is affected by 1-nitropyrene [PMID 19428942]; Bandrowski's base [PMID 18202158]; CGP 52608 [PMID 28238834]; N(alpha)-methyl-L-tryptophan [PMID 22595364, 31054353]; N-acetyl-L-cysteine [PMID 26138014]; Resveratrol [PMID 23557933]; SB-202190 [PMID 28949055]; allopurinol [PMID 28949055]; alloxanthine [PMID 28949055]; aristolochic acid A [PMID 33212167]; benomyl [PMID 27784618]; benzo[a]pyrene [PMID 27901495]; budesonide [PMID 15679716]; cadmium atom [PMID 35301059]; cadmium dichloride [PMID 26138014]; cannabidiol [PMID 31250491]; cannabinoid [PMID 31250491]; ceric oxide [PMID 29792201]; enzacamene [PMID 30597193]; fexofenadine [PMID 21109747]; fragrance [PMID 24768652]; iron(2+) sulfate (anhydrous) [PMID 19428942]; isoprenaline [PMID 12871855]; nickel atom [PMID 24768652, 25583101]; nickel sulfate [PMID 18202158].
CCL17 is affected by nifuroxazide [PMID 28949055]; pevonedistat [PMID 24634471]; platycodin D [PMID 24854572]; prostaglandin E2 [PMID 16303787]; silicon dioxide [PMID 19428942, 23806026]; zinc dichloride [PMID 19428942].
CCL17 is in a complex with RORA.